# hsa-miR-181b-3p

Organism: Homo sapiens
Source: miRTarBase
Content: experimentally tested microRNA to target interactions; genes are those of the organism named

Repressed targets with strong evidence (3):
- NFASC (neurofascin): Luciferase reporter assay, qRT-PCR, Western blot; PMID 28105154
- NFIA (nuclear factor I A): Luciferase reporter assay, Western blotting, Immunoprecipitaion (IP), qRT-PCR; PMID 32474254
- YWHAG (tyrosine 3-monooxygenase/tryptophan 5-monooxygenase activation protein gamma): Luciferase reporter assay (site CUUUUUUUUAUAUAUAUAAAGUCAGUGAC, UGAACUAUUUUUAAGGUCUAAGCAGUGAU); PMID 27102539

Weak evidence from HITS-CLIP, PMID 19536157 (10):
SH2D1A, INSYN2B, SLC5A12, ZNF460, GPR132, FSTL1, SLC2A11, PDIK1L, SPOUT1, PCMTD1

Weak evidence from HITS-CLIP, PMID 23313552 (8):
- CD164 (CD164 molecule)
- CFAP107 (cilia and flagella associated protein 107)
- CLIC4 (CLIC family member 4)
- EDEM3 (ER degradation enhancing alpha-mannosidase like protein 3)
- MIDEAS (mitotic deacetylase associated SANT domain protein)
- MRPS25 (mitochondrial ribosomal protein S25)
- RIMKLB (ribosomal modification protein rimK like family member B)
- SLCO3A1 (solute carrier organic anion transporter family member 3A1)

Weak evidence from HITS-CLIP, PMID 23824327 (15):
ZIC4, CNDP1, ABCG8, SLC35G3, FAM124A, ZNF398, GLUL, CILP2, STYK1, LONRF2, FBXL20, PLCG2, RHOBTB3, DNAH8, GABRB1

Weak evidence from HITS-CLIP, PMID 27418678 (1):
NSL1

Weak evidence from PAR-CLIP, PMID 20371350 (1):
- RPL7L1 (ribosomal protein L7 like 1)

Weak evidence from PAR-CLIP, PMID 21572407 (6):
CLTA GFPT1 RAP2C SKI SRSF11 ZNF543

Weak evidence from PAR-CLIP, PMID 22012620 (6):
- ADARB2 (adenosine deaminase RNA specific B2 (inactive))
- FBXO47 (F-box protein 47)
- IYD (iodotyrosine deiodinase)
- MKNK2 (MAPK interacting serine/threonine kinase 2)
- NRL (neural retina leucine zipper)
- OTUB2 (OTU deubiquitinase, ubiquitin aldehyde binding 2)

Weak evidence from PAR-CLIP, PMID 22100165 (3):
- SOWAHB (sosondowah ankyrin repeat domain family member B)
- OSMR (oncostatin M receptor)
- ASB4 (ankyrin repeat and SOCS box containing 4)

Weak evidence from PAR-CLIP, PMID 23446348 (6):
- SCUBE1 (signal peptide, CUB domain and EGF like domain containing 1)
- ZNF644 (zinc finger protein 644)
- MAPK1 (mitogen-activated protein kinase 1)
- QKI (QKI, KH domain containing RNA binding)
- ARL5B (ARF like GTPase 5B)
- PPP1R14C (protein phosphatase 1 regulatory inhibitor subunit 14C)

Weak evidence from PAR-CLIP, PMID 23592263 (1):
TSR1

Weak evidence from PAR-CLIP, PMID 23708386 (1):
- SPPL3 (signal peptide peptidase like 3)

Weak evidence from PAR-CLIP, PMID 24398324 (1):
CSNK1G1

Weak evidence from PAR-CLIP, PMID 26701625 (3):
- RBM20 (RNA binding motif protein 20)
- SLC37A2 (solute carrier family 37 member 2)
- GTF2F1 (general transcription factor IIF subunit 1)

Weak evidence from PAR-CLIP, PMID 27292025 (3):
PHB2 APOBEC4 AGO2
